Pathway figure: Nitric oxide signaling pathway regulating SVCT-2 expression and ascorbate uptake
Paper: Nitric Oxide Modulates Sodium Vitamin C Transporter 2 (SVCT-2) Protein Expression via Protein Kinase G (PKG) and Nuclear Factor-κB (NF-κB). Camila Cabral Portugal, et al. J Biol Chem. 2012 Feb 3;287(6):3860-3872. PMC3281729, F10
Possible Homo sapiens genes, matched automatically to the figure's text: SNAP25, SGCB, GUCY1A2, GUCY1A1, GUCY1B1, GUCY1B2, SLC23A2, PRKG1, NFKB1, RELA, RELB, REL, NFKB2, CHUK, IKBKB, IKBKG, IKBKE, TBK1, ACD

Caption: Schematic model of the nitric oxide signaling pathway regulating SVCT-2 expression and ascorbate uptake.
